MPD2 (SGD:S000005448)
GO-CAM causal activity model. Organism: Saccharomyces cerevisiae S288C.

Annotated activities:
- MPD2 acts in protein folding [PMID 11157982]
- MPD2 has protein disulfide isomerase activity [PMID 11157982]
- MPD2 has protein-disulfide reductase activity [PMID 11157982]
Other statements:
- MPD2 (located in endoplasmic reticulum) [PMID 26928762]